Ortholog: delta/alpha/beta-amyrin synthase
KEGG ortholog K21928
Symbol: TTS2
EC: 5.4.99.55, 5.4.99.40, 5.4.99.39

## Reactions catalysed
* (S)-2,3-Epoxysqualene <=> beta-Amyrin (R06469)
* (S)-2,3-Epoxysqualene <=> alpha-Amyrin (R06471)

## Pathways
* Sesquiterpenoid and triterpenoid biosynthesis (map00909)
* Biosynthesis of secondary metabolites (map01110)

## Functional classification
* Enzymes > 5. Isomerases > 5.4  Intramolecular transferases > 5.4.99  Transferring other groups > 5.4.99.39  beta-amyrin synthase
* Enzymes > 5. Isomerases > 5.4  Intramolecular transferases > 5.4.99  Transferring other groups > 5.4.99.40  alpha-amyrin synthase
* Enzymes > 5. Isomerases > 5.4  Intramolecular transferases > 5.4.99  Transferring other groups > 5.4.99.55  delta-amyrin synthase

## Cross-references
* GO: 0042561 0042300

## References
* Wang Z et al. Two oxidosqualene cyclases responsible for biosynthesis of tomato fruit cuticular triterpenoids. Plant Physiol 155:540-52 (2011) doi:10.1104/pp.110.162883
